NACHT, LRR and PYD domains-containing protein 3 (NLRP3, UniProt Q96P20)

Organism: Homo sapiens

Regulation
NAD-dependent protein deacetylase sirtuin-3, mitochondrial inhibits (-) NACHT, LRR and PYD domains-containing protein 3

Function
As the sensor component of the NLRP3 inflammasome, plays a crucial role in innate immunity and inflammation. In response to pathogens and other damage-associated signals, initiates the formation of the inflammasome polymeric complex, made of NLRP3, PYCARD and CASP1 (and possibly CASP4 and CASP5). Recruitment of proCASP1 to the inflammasome promotes its activation and CASP1-catalyzed IL1B and IL18 maturation and secretion in the extracellular milieu. Activation of NLRP3 inflammasome is also required for HMGB1 secretion (PubMed:22801494). The active cytokines and HMGB1 stimulate inflammatory responses. Inflammasomes can also induce pyroptosis, an inflammatory form of programmed cell death. Under resting conditions, NLRP3 is autoinhibited. NLRP3 activation stimuli include extracellular ATP, reactive oxygen species, K(+) efflux, crystals of monosodium urate or cholesterol, amyloid-beta fibers, environmental or industrial particles and nanoparticles, cytosolic dsRNA, etc. However, it is unclear what constitutes the direct NLRP3 activator. Activation in presence of cytosolic dsRNA is mediated by DHX33 (PubMed:23871209). Independently of inflammasome activation, regulates the differentiation of T helper 2 (Th2) cells and has a role in Th2 cell-dependent asthma and tumor growth (By similarity). During Th2 differentiation, required for optimal IRF4 binding to IL4 promoter and for IRF4-dependent IL4 transcription. Binds to the consensus DNA sequence 5'-GRRGGNRGAG-3'. May also participate in the transcription of IL5, IL13, GATA3, CCR3, CCR4 and MAF (By similarity).